Organism: Homo sapiens

Regulation collected from pathway and interaction resources:
1. FOXP3 (Forkhead box protein P3) regulates transcription of [this gene product] [HTRIdb; PMID 20554955]
2. PPARG (Peroxisome proliferator-activated receptor gamma) induces transcription of [this gene product] [ExTRI, NTNU.Curated; PMID 22869740]
3. Binding partners, no direction known: SMAD9 [HPRD, SPIKE; PMID 15231748, 16189514]

Intercellular roles and location: intracellular, transmembrane, transmembrane predicted

Target: MGAT1
Identifier: P26572
Protein name: Alpha-1,3-mannosyl-glycoprotein 2-beta-N-acetylglucosaminyltransferase